A KEGG ortholog group

The ortholog described above: mast cell peptidase 2
KEGG ortholog K08662
Symbol: MCPT2
EC: 3.4.21.-

Genes in model organisms:
* Mus musculus (house mouse): Mcpt2
* Rattus norvegicus (rat): Mcpt1
